Organism: Burkholderia lata (strain ATCC 17760 / DSM 23089 / LMG 22485 / NCIMB 9086 / R18194 / 383)

Member: Cyclic pyranopterin monophosphate synthase, gene moaC (Bcep18194_A5969), UniProt Q39DA3, EC 4.6.1.17
  (8S)-3',8-cyclo-7,8-dihydroguanosine 5'-triphosphate = cyclic pyranopterin phosphate + diphosphate [RHEA:49580]
  Function: Catalyzes the conversion of (8S)-3',8-cyclo-7,8-dihydroguanosine 5'-triphosphate to cyclic pyranopterin monophosphate (cPMP).
  Evidence for the pathway: by sequence model

Pathway: molybdopterin biosynthesis (cofactor biosynthesis) in Burkholderia lata (strain ATCC 17760 / DSM 23089 / LMG 22485 / NCIMB 9086 / R18194 / 383).
